formaldehyde oxidation II (glutathione-dependent)

Organism: Homo sapiens
Source: HumanCyc (Pathway Commons 12) PWY-1801

General Background The detoxification of the highly toxic formaldehyde is a major biochemical necessity for most life forms. In the case of methylotrophic bacteria, formaldehyde is not just a toxic compound, but also a central intermediate. It has been suggested that the formaldehyde concentration in the cytoplasm of a methylotroph would rise to 100mM in less than 1 minute if formaldehyde consumption would stop (PMID 11073907). Several different pathways for formaldehyde-oxidation formaldehyde oxidation are known in bacteria, encoded by unrelated or distantly related genes. About This Pathway Perhaps the best characterized is the pathway involving cplx-3381 nad- and glutathione-dependent formaldehyde dehydrogenase (GSH-FDH) and cplx-3404 s-formylglutathione hydrolase (FGH). GSH-FDH enzymes are a well studied class of the alcohol dehydrogenase protein family (class III ADH ) that have been discovered in both prokaryotes and eukaryotes. Unlike many alcohol dehydrogenase enzymes, GSH-FDH do not exhibit appreciable activity with short aliphatic alcohols. Instead, GSH-FDH enzymes catalyze the NAD-dependent oxidation of long-chain alcohols or hydroxylated fatty acids. Specifically, s-hydroxymethylglutathione s-hydroxymethylglutathione (HMGSH), an adduct formed spontaneously by glutathione (GSH) and formaldehyde (HCHO) , is both the preferred in vitro and presumed in vivo substrate for GSHFDH enzymes. Even though it is formed spontaneously, in certain bacteria s-hydroxymethylglutathione s-hydroxymethylglutathione production is accelerated by a dedicated enzyme, cplx-3403 s-(hydroxymethyl)glutathione synthase (PMID 8631716, 8892832, 11173978, 12904537, 7798140, 12196016).
Evidence (PubMed): 1731906, 16567800

Steps in order:

Step 1. S-hydroxymethylglutathione → formaldehyde + glutathione
Equation: formaldehyde + glutathione → S-hydroxymethylglutathione
Location: cytosol
EC 4.4.1.22
Next: step 2

Step 2. S-hydroxymethylglutathione + NAD(P)+ → S-formylglutathione + NAD(P)H + H+
Equation: S-hydroxymethylglutathione + NAD(P)+ → NAD(P)H + H+ + S-formylglutathione
Location: cytosol
Catalyst: FALDH (ADH5) (EC 1.1.1.284)
Next: step 3

Step 3. S-formylglutathione + H2O → formate + glutathione + H+
Equation: H2O + S-formylglutathione → H+ + formate + glutathione
Location: cytosol
Catalyst: FGH (ESD) [cytoplasm] | FGH; inhibited by glutathione; inhibited by Hg2+; inhibited by 2,4,6-trinitrobenzene sulfonate; inhibited by Ca2+; inhibited by 5,5'-dithio-bis-2-nitrobenzoate | FGH (ESD) (EC 3.1.2.12)
Where:
  FGH = complex of 2 FGH (ESD)
  Hg2+ = mercury(2+)
  2,4,6-trinitrobenzene sulfonate = 2,4,6-trinitrobenzenesulfonic acid
  5,5'-dithio-bis-2-nitrobenzoate = dithionitrobenzoic acid
Evidence (PubMed): 4436331

Members (2): ADH5, ESD